Organism: Homo sapiens

Regulation collected from pathway and interaction resources:
1. MAPK1 (Mitogen-activated protein kinase 1) activates [this gene product] [HINT, HPRD, HPRD-phos, InnateDB, IntAct, Kinexus, Lit-BM-17, PhosphoPoint, PhosphoSite, SIGNOR, iPTMnet, phosphoELM; PMID 10206983, 10415025, 10702794, 12413699, 12592337, 19053285, 18088087, 25241761, 10559944, 16441242, 16226275]
2. MAPK14 (Mitogen-activated protein kinase 14) inhibits [this gene product] [HINT, HPRD, HPRD-phos, InnateDB, Kinexus, PhosphoPoint, PhosphoSite, SIGNOR, SPIKE, iPTMnet, phosphoELM; PMID 10415025, 12413699, 10206983, 18088087, 10559944, 16226275, 16189514]
3. MAPK3 (Mitogen-activated protein kinase 3) activates [this gene product] [BioGRID, HINT, HPRD, HPRD-phos, InnateDB, PhosphoPoint, PhosphoSite, SIGNOR, iPTMnet, phosphoELM; PMID 10559944, 10206983, 10702794, 12413699, 18088087, 10415025, 16226275]
4. PRKACA (cAMP-dependent protein kinase catalytic subunit alpha) inhibits [this gene product] [HPRD, HPRD-phos, Kinexus, PhosphoPoint, PhosphoSite, SIGNOR, iPTMnet, phosphoELM; PMID 10559944, 20166139, 14613483, 19047375]
5. PRKCQ (Protein kinase C theta type) activates [this gene product] [Kinexus, PhosphoSite, SIGNOR, iPTMnet; PMID 16479000, 14613483]
6. PPP1CA (Serine/threonine-protein phosphatase PP1-alpha catalytic subunit) acts on [this gene product] [DEPOD, Kinexus; PMID 14613483]
7. PPP1CB (Serine/threonine-protein phosphatase PP1-beta catalytic subunit) acts on [this gene product] [DEPOD; PMID 14613483]
8. PPP1CC (Serine/threonine-protein phosphatase PP1-gamma catalytic subunit) acts on [this gene product] [DEPOD; PMID 14613483]
9. PRKCD (Protein kinase C delta type) activates [this gene product] [SIGNOR; PMID 16479000]
10. PRKCE (Protein kinase C epsilon type) activates [this gene product] [SIGNOR; PMID 16479000]
11. PRKCH (Protein kinase C eta type) activates [this gene product] [SIGNOR; PMID 16479000]
12. PRKCH (PRKCH upstream open reading frame 2) activates [this gene product] [SIGNOR; PMID 16479000]
13. PRKCZ (Protein kinase C zeta type) activates [this gene product] [SIGNOR; PMID 16479000]
14. PRKD1 (Serine/threonine-protein kinase D1) activates [this gene product] [SIGNOR; PMID 16479000]
15. Signalling regulators without a cited paper, each acts on [this gene product]: PRKX, PRKY [HPRD, PhosphoSite, phosphoELM]
16. hsa-miR-126 targets the mRNA of [this gene product] [miRTarBase; PMID 21163928]
17. hsa-miR-126* targets the mRNA of [this gene product] [miRTarBase; PMID 21163928]
18. Dephosphorylation at Ser44 by PPP1CA [DEPOD; PMID 14613483]; PPP1CB [DEPOD; PMID 14613483]; PPP1CC [DEPOD; PMID 14613483]
19. Phosphorylation at Ser44 by PRKACA [HPRD, KEA, PhosphoSite, SIGNOR; PMID 10559944, 20166139, 14613483]; PPP1CA [KEA; PMID 14613483]; PRKCQ [PhosphoSite]
20. Phosphorylation at Thr66 by MAPK1 [HPRD, KEA, PhosphoSite, SIGNOR; PMID 10206983, 18088087, 16226275]; MAPK3 [HPRD, KEA, SIGNOR; PMID 10206983, 18088087, 16226275]; MAPK14 [HPRD, KEA, PhosphoSite, SIGNOR; PMID 10206983, 18088087]
21. Phosphorylation at Ser83 by PRKACA [HPRD, KEA; PMID 10559944, 20166139]
22. Phosphorylation at Ser93 by MAPK1 [HPRD, KEA, PhosphoSite, SIGNOR; PMID 10206983, 10559944, 16226275]; MAPK14 [HPRD, KEA, PhosphoSite, SIGNOR; PMID 10206983, 10559944]; MAPK3 [HPRD, KEA, SIGNOR; PMID 10206983, 16226275]
23. Phosphorylation at Thr105 by MAPK14 [HPRD, KEA; PMID 10206983, 18088087]; MAPK1 [HPRD, KEA; PMID 10206983, 18088087]; MAPK3 [HPRD, KEA; PMID 10206983, 18088087]
24. Phosphorylation at Ser132 by MAPK14 [KEA; PMID 10206983]; MAPK1 [KEA; PMID 10206983]; MAPK3 [KEA; PMID 10206983]
25. Phosphorylation at Ser134 by PRKCQ [KEA; PMID 16479000]
26. Phosphorylation at Ser149 by PRKACA [HPRD, PhosphoSite, phosphoELM]; PRKX [HPRD, PhosphoSite, phosphoELM]; PRKY [HPRD, PhosphoSite, phosphoELM]
27. Phosphorylation at Thr171 by MAPK14 [HPRD, PhosphoSite, phosphoELM]; MAPK1 [HPRD, PhosphoSite, phosphoELM]; MAPK3 [HPRD, PhosphoSite, phosphoELM]
28. Phosphorylation at Ser198 by MAPK14 [HPRD, PhosphoSite, phosphoELM]; MAPK1 [HPRD, PhosphoSite, phosphoELM]; MAPK3 [HPRD, PhosphoSite, phosphoELM]
29. Phosphorylation at Ser239 by PRKCQ [PhosphoSite]
30. Phosphorylation at Ser246 by PRKCZ [SIGNOR; PMID 16479000]; PRKCQ [KEA, PhosphoSite, SIGNOR; PMID 16479000]; PRKCE [SIGNOR; PMID 16479000]; PRKD1 [SIGNOR; PMID 16479000]; PRKCD [SIGNOR; PMID 16479000]; PRKCH [SIGNOR; PMID 16479000]; PRKCH [SIGNOR; PMID 16479000]
31. Phosphorylation at Ser351 by PRKCQ [PhosphoSite]

Intercellular roles and location: intracellular
NetPath pathways: T Cell Receptor (TCR); Thymic stromal lymphopoietin (TSLP)

Target: PTPN7
Identifier: P35236
Protein name: Tyrosine-protein phosphatase non-receptor type 7